octylamine
Sus scrofa, Comparative Toxicogenomics Database, MeSH C008699

Effects on cell and tissue processes:
- [deoxynivalenol affects amine metabolic process] which affects the abundance of octylamine, in Jejunum, Enterocytes, Cell Line (PMID 37257635)
